Candidate Homo sapiens genes, from OCR of the figure and alias matching: MTOR, SMAD2, SMAD3, ICAM1, VCAM1

Caption: SGLT-2 inhibitor-mediated signaling pathways in non-diabetic CKD. SGLT-2 inhibition modulates multiple signaling pathways in chronic kidney disease (CKD). The diagram shows five key pathways: AMPK activation improves metabolic efficiency and reduces oxidative stress; HIF-1α stabilization enhances glucose metabolism and angiogenesis; TGF-β suppression reduces fibrosis; NF-κB modulation decreases inflammation; and RAAS inhibition lowers blood pressure and improves sodium homeostasis. Arrows indicate pathway activation or inhibition
Paper: Application of SGLT-2 inhibitors in non-diabetic CKD: mechanisms, efficacy, and safety. Bing Zhang, et al. Front Med (Lausanne). 2025;12(NA). PMC12259609, F1
Pathway figure: SGLT-2 inhibitor-mediated signaling pathways in non-diabetic CKD
